A compound

[Properties]
Formula: C19H26N8O4R4

[Pathways]
AGE-RAGE signaling pathway in diabetic complications (map04933)
Alzheimer disease (map05010)
Pathways of neurodegeneration - multiple diseases (map05022)
Diabetic cardiomyopathy (map05415)
Lipid and atherosclerosis (map05417)

[Networks]
Alzheimer disease (nt06460)
Pathways of neurodegeneration (nt06466)

The compound described above: [Protein]-pentosidine
KEGG compound C21014
Also called: Pentosidine-R

[Cross-references]
PubChem: 273220343
